Reaction: 2 a proteinogenic amino acid (MNXM1075) = a dipeptide (MNXM729062) + H2O (WATER)
Not balanced or not checked.
Compounds:
- a proteinogenic amino acid (MNXM1075; metacycM:Amino-Acids-20), C2H4NO2*, charge 0, SMILES [*][C@H]([NH3+])C(=O)[O-]
- a dipeptide (MNXM729062; metacycM:DIPEPTIDES), C4H6N2O3*2, charge 0, SMILES [*]C([NH3+])C(=O)NC([*])C(=O)[O-]
- H2O (WATER; mnx:WATER), H2O, charge 0, SMILES [H]O[H]

The same reaction in each source database:
- MetaCyc: a dipeptide + H2O => 2 a proteinogenic amino acid
- MetaCyc: H2O + a dipeptide => 2 a proteinogenic amino acid

Names: cytosol non-specific dipeptidase; membrane dipeptidase; Xaa-methyl-His dipeptidase
EC numbers: 3.4.13.18 (cytosol non-specific dipeptidase); 3.4.13.19 (membrane dipeptidase); 3.4.13.5 (Xaa-methyl-His dipeptidase)
Source identifiers: MetaCyc 3.4.13.18-RXN, MetaCyc 3.4.13.19-RXN, MetaCyc 3.4.13.5-RXN
MetaNetX MNXR151118
